Equation: ethanol + acetyl-CoA = ethyl acetate + CoA
Left side:
- ethanol: CHEBI:16236; formula C2H6O, charge 0; SMILES CCO
- acetyl-CoA [acetyl-CoA(4−)]: CHEBI:57288; formula C23H34N7O17P3S, charge -4; SMILES CC(=O)SCCNC(=O)CCNC(=O)[C@H](O)C(C)(C)COP(=O)([O-])OP(=O)([O-])OC[C@H]1O[C@@H](n2cnc3c(N)ncnc32)[C@H](O)[C@@H]1OP(=O)([O-])[O-]
Right side:
- ethyl acetate: CHEBI:27750; formula C4H8O2, charge 0; SMILES CCOC(C)=O
- CoA [coenzyme A(4−)]: CHEBI:57287; formula C21H32N7O16P3S, charge -4; SMILES CC(C)(COP(=O)([O-])OP(=O)([O-])OC[C@H]1O[C@@H](n2cnc3c(N)ncnc32)[C@H](O)[C@@H]1OP(=O)([O-])[O-])[C@@H](O)C(=O)NCCC(=O)NCCS
Reaction SMILES (left to right): CCO.CC(=O)SCCNC(=O)CCNC(=O)[C@H](O)C(C)(C)COP(=O)([O-])OP(=O)([O-])OC[C@H]1O[C@@H](N2C=NC3=C2N=CN=C3N)[C@H](O)[C@@H]1OP(=O)([O-])[O-]>>CCOC(C)=O.CC(C)(COP(=O)([O-])OP(=O)([O-])OC[C@H]1O[C@@H](N2C=NC3=C2N=CN=C3N)[C@H](O)[C@@H]1OP(=O)([O-])[O-])[C@@H](O)C(=O)NCCC(=O)NCCS
Status: approved, chemically balanced.
Specific form of: an aliphatic alcohol + acetyl-CoA = an acetyl ester + CoA (RHEA:17229)

Enzymes curated in Swiss-Prot (13 proteins, 12 organisms):
- Actinidia deliciosa (Kiwi): AT9 (P0DO25; physiological direction left-to-right; experimental; PMID:21450321)
- Actinidia eriantha (Velvet vine) (Actinidia fulvicoma var. lanata): AT9 (A0A068BIF1; physiological direction left-to-right; experimental; PMID:21450321)
- Eremothecium cymbalariae (strain CBS 270.75 / DBVPG 7215 / KCTC 17166 / NRRL Y-17582) (Yeast): EAT1 (G8JVR4; experimental; PMID:28356220)
- Hanseniaspora uvarum (Yeast) (Kloeckera apiculata): EAT2 (A0A1E5RIW9; experimental; PMID:28356220); EAT1 (A0A1E5RUL9; experimental; PMID:28356220)
- Kluyveromyces lactis (strain ATCC 8585 / CBS 2359 / DSM 70799 / NBRC 1267 / NRRL Y-1140 / WM37) (Yeast) (Candida sphaerica): EAT1 (Q6CLY8; experimental; PMID:28356220)
- Kluyveromyces marxianus (strain DMKU3-1042 / BCC 29191 / NBRC 104275) (Yeast) (Candida kefyr): EAT1 (W0T4A7; experimental; PMID:28356220)
- Petasospora fabianii (Yeast) (Hansenula fabianii): EAT1 (A0A061B0Q2; experimental; PMID:28356220)
- Saccharomyces cerevisiae (strain ATCC 204508 / S288c) (Baker's yeast): EAT1 (P53208; experimental; PMID:28356220)
- Wickerhamomyces anomalus (Yeast) (Hansenula anomala): EAT1 (A0A1E3P8S6; experimental; PMID:28356220)
- Wickerhamomyces ciferrii (Yeast) (Pichia ciferrii): EAT1 (K0KPV8; experimental; PMID:28356220)
- Williopsis jadinii (Torula yeast) (Cyberlindnera jadinii): EAT1 (A0A1E4S2P1; experimental; PMID:28356220)
- Actinidia chinensis var. chinensis (Chinese soft-hair kiwi): AT9 (A0A2R6PLK2; physiological direction left-to-right; by similarity)

Literature: PMID:28356220, PMID:21450321

Enzyme classification: EC 2.3.1.268, ethanol O-acetyltransferase
Gene Ontology function: GO:0004026 alcohol O-acetyltransferase activity
Cross-references: MetaCyc RXN-12363; KEGG R11957
Rhea entry RHEA:55972.
